UBAC2-AS1 (Homo sapiens): relations recorded in Comparative Toxicogenomics Database

UBAC2-AS1 is affected by formaldehyde [PMID 23649840]; methylmercury chloride [PMID 28001369].